Kinetic measurements of one enzymatic reaction
Paracoccus denitrificans: methylamine dehydrogenase (amicyanin) (EC 1.4.9.1).
  - forward direction; rate law Michaelis-Menten; recombinant; pH 7.5, 30 °C; kcat 17 ± 1 s^-1, concentration(unknown compound) 1.6e-08 M, concentration(Acceptor) 0.00017 M, concentration(Acceptor) 0.0048 M, Km(Amylamine) 0.0025 ± 0.00029 M

Reaction: H2O + Acceptor + Amylamine <-> NH3 + Reduced acceptor + Pentanal (SABIO-RK)